Viomycin Predicted Metabolism Pathway new (PW176165)

Organism: Homo sapiens
Category: Metabolic

Proteins
Cytochrome P450 3A4 (CYP3A4, P08684)

Compounds and other labels in the diagram
Liver

Description
Metabolites of Viomycin are predicted with biotransformer.

References
PMID 35536252